MNXR155700: Dodecanoyl acyl carrier protein malonyl CoA C acyltransferase

Reaction: Trans Dodec 2 enoyl acyl carrier protein + NADH = Dodecanoyl acyl carrier protein + NAD(+)
Not balanced or not checked.

The same reaction in each source database:
- BiGG DDMAT5 (Dodecanoyl acyl carrier protein malonyl CoA C acyltransferase): Nicotinamide adenine dinucleotide + Dodecanoyl acyl carrier protein = H+ + Nicotinamide adenine dinucleotide - reduced + Trans Dodec 2 enoyl acyl carrier protein
